Organism: Listeria monocytogenes serotype 4b (strain CLIP80459)

Sub-pathway: L-methionine from L-homocysteine (MetE route)
Step 1 of 1: 5-methyltetrahydropteroyltriglutamate--homocysteine methyltransferase, gene metE (Lm4b_01694), UniProt C1KVY0, EC 2.1.1.14
  5-methyltetrahydropteroyltri-L-glutamate + L-homocysteine = tetrahydropteroyltri-L-glutamate + L-methionine [RHEA:21196]
  Cofactors: Zn(2+)
  Function: Catalyzes the transfer of a methyl group from 5-methyltetrahydrofolate to homocysteine resulting in methionine formation.
  Evidence for the pathway: by sequence model

Pathway: L-methionine biosynthesis via de novo pathway (amino-acid biosynthesis) in Listeria monocytogenes serotype 4b (strain CLIP80459).
